Organism: Mus musculus
Assembly: Heterotetramer

Components:
1. Casp7 processed chain (Caspase-7, UniProt P97864-PRO_0000004625), 2 copies
2. Casp7 processed chain (Caspase-7, UniProt P97864-PRO_0000004627), 2 copies

EC: 3.4.22.60
Evidence: biological system reconstruction evidence based on orthology evidence used in manual assertion (ECO:0005544)
References: PMID 19782763, PMID 11701129

Complex: Caspase-7 complex
Complex Portal accession: CPX-3947
Also called: Active Caspase-7; Active CASP7; Caspase-7 tetramer; Casp7 tetramer

A cysteine protease complex of the executioner Caspase group that specifically cleaves substrates with an aspartic acid residue at position P1 and has a preferred cleavage sequence of Asp-Glu-Val-Asp-|-. Once activated by Caspase-8 (CPX-3663) or Caspase-9 (CPX-3801 or CPX-3824), Caspase-7 leads to apoptosis and inflammation by cleaving sterol regulatory element binding proteins (SREBPs). Proteolytically cleaves poly[ADP-ribose] polymerase 1 (Parp1, P11103) at a '214-Asp-|-Gly-215' bond.

Properties: Heterotetramer that consists of two anti-parallel arranged heterodimers, each one formed by a 20 kDa (p20) and a 11 kDa (p11) subunit. Two heterodimers are arranged side by side in the opposite orientation to form a central 12 stranded b-sheet surrounded by 10 alpha helices. Activation is achieved by dimerisation of each of the proteolytically cleaved protomers.

Gene Ontology: cysteine-type endopeptidase activity (GO:0004197); caspase complex (GO:0008303); positive regulation of apoptotic process (GO:0043065); extrinsic apoptotic signaling pathway (GO:0097191); intrinsic apoptotic signaling pathway (GO:0097193); inflammatory response (GO:0006954); nucleus (GO:0005634); cytoplasm (GO:0005737)